Organism: Homo sapiens
Source: Raredon 2019

Ligand -> receptor pairs (+ joins subunits):
1. ANXA1 -> FPR1
2. ANXA1 -> FPR2
3. APP -> FPR2

Ligand-side genes: ANXA1 (Annexin A1); APP (Amyloid-beta precursor protein)
Receptor genes: FPR1 (N-formyl peptide receptor 1); FPR2 (N-formyl peptide receptor 2)

Signalling family: Chemotaxis